Proposed paraherquamide A (13) and G (18) biosynthetic pathways
PMC7065246
